Curated chemical-gene interactions, Comparative Toxicogenomics Database
Organism: Mus musculus

The compound results in decreased expression of protein:
- Gstm1, Krt18, Krt8, Ldhb, Mup2, Nqo1 (PMID 24998975)
- mt-Co1 (PMID 22095756)

The compound results in increased expression of protein:
- Gsto1, Krt15, Sp1 (PMID 24998975)

The compound results in decreased expression of mRNA:
- UGT1A, Ugt1a6a, Ugt1a7c (PMID 15374950)

The compound results in increased activity of protein:
- Cat (PMID 22095756)

Interactions in context:
- the compound results in increased expression of and results in increased localization of MYC protein (PMID 22028816)
- Niacinamide inhibits the reaction [the compound results in increased expression of and results in increased localization of MYC protein] (PMID 22028816)
- the compound results in decreased expression of and results in decreased localization of PMP22 protein (PMID 22028816)
- Niacinamide inhibits the reaction [the compound results in decreased expression of and results in decreased localization of PMP22 protein] (PMID 22028816)
- TRP53 affects the activity of the compound (PMID 10395176)
- oltipraz inhibits the reaction [the compound results in decreased expression of UGT1A mRNA] (PMID 15374950)
- oltipraz inhibits the reaction [the compound results in decreased expression of UGT1A6 mRNA] (PMID 15374950)
- oltipraz inhibits the reaction [the compound results in decreased expression of UGT1A7 mRNA] (PMID 15374950)

Effects on cell and tissue processes:
- the compound results in increased lipid oxidation, in Mitochondria, Liver (PMID 22095756)
- [the compound results in increased lipid oxidation] which results in increased abundance of Malondialdehyde, in Mitochondria, Liver (PMID 22095756)
- the compound results in decreased membrane repolarization, in Mitochondria, Liver (PMID 22095756)
- the compound results in increased mitochondrial electron transport, cytochrome c to oxygen, in Mitochondria, Liver (PMID 22095756)
- the compound results in increased negative regulation of mitochondrial electron transport, NADH to ubiquinone, in Mitochondria, Liver (PMID 22095756)
- the compound results in increased negative regulation of multicellular organism growth, in Body Regions (PMID 22095756)
- the compound results in increased positive regulation of hydrogen peroxide biosynthetic process, in Mitochondria, Liver (PMID 22095756)
- the compound inhibits the reaction [[Pyruvic Acid co-treated with malic acid] results in increased positive regulation of mitochondrial ATP synthesis coupled electron transport], in Mitochondria, Liver (PMID 22095756)
- the compound promotes the reaction [Calcium results in increased positive regulation of mitochondrial depolarization], in Mitochondria, Liver (PMID 22095756)
- Cyclosporine inhibits the reaction [the compound promotes the reaction [Calcium results in increased positive regulation of mitochondrial depolarization]], in Mitochondria, Liver (PMID 22095756)
- the compound promotes the reaction [Calcium results in increased positive regulation of mitochondrial membrane permeability], in Mitochondria, Liver (PMID 22095756)
- Cyclosporine inhibits the reaction [the compound promotes the reaction [Calcium results in increased positive regulation of mitochondrial membrane permeability]], in Mitochondria, Liver (PMID 22095756)
- the compound inhibits the reaction [[Pyruvic Acid co-treated with malic acid] results in increased positive regulation of mitochondrial membrane potential], in Mitochondria, Liver (PMID 22095756)
- the compound results in decreased positive regulation of mitochondrial membrane potential, in Mitochondria, Liver (PMID 22095756)
- the compound promotes the reaction [[Pyruvic Acid co-treated with malic acid] results in increased positive regulation of oxygen metabolic process], in Mitochondria, Liver (PMID 22095756)
- the compound promotes the reaction [[[Pyruvic Acid co-treated with malic acid] results in increased positive regulation of oxygen metabolic process] which results in increased reduction of Oxygen], in Mitochondria, Liver (PMID 22095756)
- the compound promotes the reaction [Succinic Acid results in increased positive regulation of oxygen metabolic process], in Mitochondria, Liver (PMID 22095756)
- the compound promotes the reaction [[Succinic Acid results in increased positive regulation of oxygen metabolic process] which results in increased reduction of Oxygen], in Mitochondria, Liver (PMID 22095756)
- the compound results in increased positive regulation of superoxide dismutase activity, in Mitochondria, Liver (PMID 22095756)

Compound: Butylhydroxybutylnitrosamine (MeSH D002085)
